Possible Homo sapiens genes, matched automatically to the figure's text: CCN2, GDF5, RHO, DCSTAMP, CCN3, IGF2R, EGFR, VWF

Caption: Overview of the complex regulation of CCN2 expression, and the diverse actions of the CCN2 protein, as reported in literature. Regulation of CCN2 expression. a Factors inducing CCN2 expression include growth factors, coagulation factors, hormones, bioactive lipids, glucose metabolism related factors, hypoxia and mechanical stress. b Factors inhibiting CCN2 expression include increased levels of cyclic adenosine monophosphate (cAMP), cytokines, insulin‐like growth factor binding protein‐4 (IGFBP-4), CCN3 and hepatic growth factor. c CCN2 expression is modified by posttranscriptional and posttranslational factors, which includes splicing, regulation by miRNAs, glycosylation, proteolytic cleavage and multimerisation of the protein. d CCN2 can induce its own expression by auto-induction, resulting in a positive feedback loop. Actions of the CCN2 protein: CCN2 exerts its function by binding to growth factors and cell surface receptors, thereby affecting intracellular signaling, as well as by binding to extracellular matrix (ECM) and other proteins. e CCN2 binds to growth-differentiation factor 5 (GDF-5), platelet derived growth factor (PDGF), insulin-like growth factor-1 and 2 (IGF1/2) and transforming growth factor-β (TGF-β). The effect of CCN2 on the binding of these ligands to their putative receptors is not fully elucidated. f CCN2 binds to bone morphogenetic proteins (BMPs), vascular endothelial growth factors (VEGFs) and fibroblast growth factor 2 (FGF2), thereby modulating their presentation and binding to cell-surface receptors, resulting in inhibited signal transduction. *Only full-length CCN2 inhibits VEGFA and VEGFC, not its proteolytic fragments. g CCN2 binds directly to structural ECM proteins, matricellular proteins and other proteins, including aggrecan, fibronectin, decorin, perlecan, CCN3, heparin, Wnt inhibitory factor 1 (Wif-1), Slit guidance ligand 3 (Slit-3), and von Willebrand factor (vWF). h CCN2 can bind directly to cell surface receptors, which include heparan sulphate proteoglycans (HSPGs), tropomyosin receptor kinase A (TrkA), dendritic cell-specific transmembrane protein (DC-STAMP), integrins, insulin-like growth factor 2 receptor (IGF-2R), epidermal growth factor receptor (EGFR), formyl peptide receptor-like 1 (FPRL1), osteoprotegerin (OPG), lipoprotein receptor-related proteins (LRPs), receptor activator of NF-κB (RANK), and fibroblast growth factor receptors (FGFRs). By CCN2 binding, intracellular signaling pathways and their cross-talk can be altered and gene transcription affected. i Intracellular signaling pathways that are affected by CCN2 include the extracellular signal–regulated kinase 1 and 2 (ERK1/2) pathway, the Rho GTPase pathway, the WNT pathway, the c-Jun N-terminal kinase (JNK) pathway, the phosphatidylinositol 3‑kinase (PI3K)/AKT pathway and the nuclear factor κB (NFκB) pathway the signaling mother against dexapentaplegic peptides (Smad) pathway. j CCN2 has been reported to act intracellularly after being taken up into the cytosol via endocytic pathways and, after phosphorylation, into the nucleus where it may affect gene transcription
Paper: CCN2 (Cellular Communication Network factor 2) in the bone marrow microenvironment, normal and malignant hematopoiesis. Roos J. Leguit, et al. J Cell Commun Signal. 2021 Jan 11 ;15(1):25-56. PMC7798015, Fig. 2
Pathway figure: Complex regulation of CCN2 expression, and the diverse actions of the CCN2 protein, as reported in literature
